MNXR152306: Ribitol:ferricytochrome-c 2-oxidoreductase

Reaction: alpha-D-ribulose (MNXM1371691) + 2 H(+) (MNXM1) + 2 Cytochrome c2 (MNXM731962) = ribitol (MNXM1820) + 2 Cytochrome c3 (MNXM731953)
Mass and charge balanced.
EC numbers: 1.1.2.2 (mannitol dehydrogenase (cytochrome))

The same reaction in each source database:
- ModelSEED rxn01382 (Ribitol:ferricytochrome-c 2-oxidoreductase; R01892): 2 Cytochrome c3+ + Ribitol = 2 H+ + 2 Cytochrome c2+ + D-Ribulose
- ModelSEED rxn15275 (Ribitol:ferricytochrome-c 2-oxidoreductase; R01892): 2 Cytochrome c3+ + Ribitol = 2 H+ + 2 Cytochrome c2+ + alpha-D-Ribulose
